MNXR163565: 8-demethyl-8-aminoriboflavin-5'-phosphate synthase

Reaction: Reduced acceptor (MNXM1102419) + 8-carboxy-8-demethylriboflavin 5'-phosphate (MNXM1364567) = 8-formyl-8-demethylriboflavin 5'-phosphate (MNXM1364565) + Acceptor (MNXM8975) + H2O (WATER)
Not balanced or not checked.
Compounds:
- Reduced acceptor (MNXM1102419; keggC:C00030)
- 8-carboxy-8-demethylriboflavin 5'-phosphate (MNXM1364567; chebi:140157), C17H19N4O11P, charge 0, SMILES CC1=CC2=C(C=C1C(=O)O)N(C[C@H](O)[C@H](O)[C@H](O)COP(=O)(O)O)C1=NC(=O)NC(=O)C1=N2
- 8-formyl-8-demethylriboflavin 5'-phosphate (MNXM1364565; chebi:140156), C17H19N4O10P, charge 0, SMILES CC1=CC2=C(C=C1C=O)N(C[C@H](O)[C@H](O)[C@H](O)COP(=O)(O)O)C1=NC(=O)NC(=O)C1=N2
- Acceptor (MNXM8975; keggC:C00028)
- H2O (WATER; mnx:WATER), H2O, charge 0, SMILES [H]O[H]
EC numbers: 2.6.1.114 (8-demethyl-8-aminoriboflavin-5'-phosphate synthase)

The same reaction in each source database:
- KEGG R11962: 8-Demethyl-8-formylriboflavin 5'-phosphate + H2O + Acceptor <=> 8-Carboxy-8-demethylriboflavin 5'-phosphate + Reduced acceptor
